TBS1 (SGD:S000000354)
Organism: Saccharomyces cerevisiae S288C
Type: Gene Ontology causal activity model

Annotated activities:
- TBS1 has no recorded biological process [GO_REF:0000015]
- TBS1 has sequence-specific DNA binding [PMID 19158363]
- TBS1 has zinc ion binding [PMID 30358795]
Other statements:
- TBS1 (located in cytoplasm) [PMID 14562095]
- TBS1 (located in mitochondrion) [PMID 16823961]
- TBS1 (located in nucleus) [PMID 26928762]